Text mining of the figure suggests these Homo sapiens genes: TRAF6, TRAF2, MYD88, NEB

Caption: The interaction of key factors upstream and downstream in the NF-κB signaling pathway
Paper: Research progress on the therapeutic effects of effective components of traditional Chinese medicine in the treatment of gastric cancer precursors through modulation of multiple signaling pathways. Lichao Han, et al. Front Oncol. 2025;15(NA). PMC12127168, F2
Pathway figure: Research progress on the therapeutic effects of effective components of traditional Chinese medicine in the treatment of gastric cancer precursors through modulation of multiple signaling pathways
